Ortholog: UDP-N-acetylglucosamine acyltransferase
KEGG ortholog K00677
Symbol: lpxA
EC: 2.3.1.129

[Reactions catalysed]
- (3R)-3-Hydroxytetradecanoyl-[acyl-carrier protein] + UDP-N-acetyl-alpha-D-glucosamine <=> Acyl-carrier protein + UDP-3-O-(3-hydroxytetradecanoyl)-N-acetylglucosamine (R04567)

[Pathways]
- Lipopolysaccharide biosynthesis (map00540)
- Metabolic pathways (map01100)
- Cationic antimicrobial peptide (CAMP) resistance (map01503)

[Modules]
- KDO2-lipid A biosynthesis, Raetz pathway, LpxL-LpxM type (M00060)
- KDO2-lipid A biosynthesis, Raetz pathway, non-LpxL-LpxM type (M00866)

[Functional classification]
- KEGG Orthology (KO) > Brite Hierarchies > Protein families: metabolism > Lipopolysaccharide biosynthesis proteins
- Enzymes > 2. Transferases > 2.3  Acyltransferases > 2.3.1  Transferring groups other than aminoacyl groups > 2.3.1.129  acyl-[acyl-carrier-protein]---UDP-N-acetylglucosamine O-acyltransferase
- Lipopolysaccharide biosynthesis proteins > Lipid A

[Genes in model organisms]
- Arabidopsis thaliana (thale cress): LpxA
- Escherichia coli K-12 MG1655: lpxA
- Oryza sativa japonica (Japanese rice): 4324662
- Pseudomonas aeruginosa PAO1: lpxA
- Synechocystis sp. PCC 6803: lpxA

[Cross-references]
- COG: COG1043
- GO: 0008780

[References]
- Joo SH et al. Activity and crystal structure of Arabidopsis thaliana UDP-N-acetylglucosamine acyltransferase. Biochemistry 51:4322-30 (2012) doi:10.1021/bi3002242
- Coleman J and Raetz CR. First committed step of lipid A biosynthesis in Escherichia coli: sequence of the lpxA gene. J Bacteriol 170:1268-74 (1988) PMID:3277952
